EC 1.1.1.44: phosphogluconate dehydrogenase (NADP+-dependent, decarboxylating) (BRENDA) (part 8 of 9)
Reaction: 6-phospho-D-gluconate + NADP+ = D-ribulose 5-phosphate + CO2 + NADPH + H+

Protein in Oryza sativa Japonica Group: G6PGH1 (Q9LI00) [Chen 2020]
Function in Oryza sativa Japonica Group: metabolism (key enzyme catalyzing the third step in the reaction involving the oxidative phase of the pentose phosphate pathway) [Chen 2020]; physiological function (the enzyme (Os6PGDH1) plays a pivotal role in rice growth and also in the resistance of rice to brown planthopper (BPH) Nilaparvata lugens by modulating jasmonic acid, ethylene, and H2O2 pathways) [Chen 2020]
Expression in Oryza sativa Japonica Group: up-regulated (Os6PGDH1 expression is strongly induced by mechanical wounding, infestation of gravid Nilaparvata lugens females, and jasmonic acid treatment) [Chen 2020]
Localisation in Oryza sativa Japonica Group: cytosol [Chen 2020]
Source tissue in Oryza sativa Japonica Group: leaf [Chen 2020]; leaf sheath (highest activity in outer leaf sheaths and lowest in inner leaf sheaths) [Chen 2020]; root [Chen 2020]; seed (low expression) [Chen 2020]
Names used in Oryza sativa Japonica Group: 6-phosphogluconate dehydrogenase [Chen 2020]; Os6PGDH1 [Chen 2020]

Protein in Dicentrarchus labrax: bass [del mar Medina-Puerta 1988, Tsai 1998]
Natural substrates and products in Dicentrarchus labrax: 6-phospho-D-gluconate + NADP+ <=> D-ribulose 5-phosphate + CO2 + NADPH + H+ (enzyme specific for the oxidative pentose phosphate pathway) [del mar Medina-Puerta 1988, Tsai 1998]
Substrates and products in Dicentrarchus labrax: 6-phospho-D-gluconate + NADP+ <=> D-ribulose 5-phosphate + CO2 + NADPH + H+ [del mar Medina-Puerta 1988, Tsai 1998]
Metals and ions in Dicentrarchus labrax: Mg2+ (activated by MgCl2) [del mar Medina-Puerta 1988]
Inhibitors (-) in Dicentrarchus labrax: NADPH [del mar Medina-Puerta 1988, Tsai 1998]; phosphoenolpyruvate [del mar Medina-Puerta 1988]
KM in Dicentrarchus labrax: 0.00088 mM for NADP+ [del mar Medina-Puerta 1988]; 0.02666 mM for 6-phosphogluconate [del mar Medina-Puerta 1988]; 3.33 mM for Mg2+ [del mar Medina-Puerta 1988]
Source tissue in Dicentrarchus labrax: liver [del mar Medina-Puerta 1988, Tsai 1998]

Protein in Azospirillum brasilense: studied in [Leyva 2008]
Natural substrates and products in Azospirillum brasilense: 6-phospho-D-gluconate + NADP+ -> D-ribulose 5-phosphate + CO2 + NADPH + H+ [Leyva 2008]
Cofactors in Azospirillum brasilense: NADP+ [Leyva 2008]
Metals and ions in Azospirillum brasilense: MgCl2 (10 mM are included in assay medium) [Leyva 2008]
Activators (+) in Azospirillum brasilense: external gluconate has no effect on the activity of 6-phosphogluconate dehydrogenase [Leyva 2008]
Specific activity in Azospirillum brasilense: 6-phosphogluconate dehydrogenase activity in not enhanced in inoculated mesquite plants incubated for 15 or 23 days [Leyva 2008]
Function in Azospirillum brasilense: metabolism (phosphogluconate pathway, bacterial 6-phosphogluconate dehydrogenase is a constitutive enzyme, bacterial enzyme is active in young, non-inoculated mesquite seedlings growing under hydroponic conditions, external gluconate has no effect on the activity of 6-phosphogluconate dehydrogenase) [Leyva 2008]
pH optimum in Azospirillum brasilense: 7.6 (assay at) [Leyva 2008]
Temperature optimum in Azospirillum brasilense: 37 °C (assay at) [Leyva 2008]
Names used in Azospirillum brasilense: 6-phosphogluconate dehydrogenase [Leyva 2008]

Protein in Candida albicans: studied in [Strijbis 2012]
Substrates and products in Candida albicans: 6-phospho-D-gluconate + NADP+ => D-ribulose 5-phosphate + NADPH + CO2 + H+ [Strijbis 2012]
Localisation in Candida albicans: cytosol (dual localization to cytosol (95%) and peroxisomes) [Strijbis 2012]; peroxisome (dual localization to cytosol and peroxisomes) [Strijbis 2012]
Subunits in Candida albicans: x * 60000, spliced Gnd1-3xHA isoform, SDS-PAGE [Strijbis 2012]; x * 63000, alternatively spliced Gnd1-3xHA isoform, SDS-PAGE [Strijbis 2012]
Molecular weight in Candida albicans: 60000 Da (x * 60000, spliced Gnd1-3xHA isoform, SDS-PAGE) [Strijbis 2012]; 63000 Da (x * 63000, alternatively spliced Gnd1-3xHA isoform, SDS-PAGE) [Strijbis 2012]
Names used in Candida albicans: 6-phosphogluconate dehydrogenase [Strijbis 2012]; GND1 [Strijbis 2012]

Protein in Corylus avellana: hazel nut [Gosling 1979]
Natural substrates and products in Corylus avellana: 6-phospho-D-gluconate + NADP+ <=> D-ribulose 5-phosphate + CO2 + NADPH + H+ (enzyme specific for the oxidative pentose phosphate pathway) [Gosling 1979]
Substrates and products in Corylus avellana: 6-phospho-D-gluconate + NADP+ <=> D-ribulose 5-phosphate + CO2 + NADPH + H+ [Gosling 1979]
Cofactors in Corylus avellana: NADP+ (specific for NADP+, unable to utilize NAD+) [Gosling 1979]
KM in Corylus avellana: 0.016 mM for NADP+ [Gosling 1979]; 0.11 mM for 6-phosphogluconate [Gosling 1979]
Localisation in Corylus avellana: cytosol [Gosling 1979]
Source tissue in Corylus avellana: cotyledon [Gosling 1979]; seed [Gosling 1979]

Protein in Dictyostelium discoideum: cellular slime mould, strain NC-4, haploid [Emundson 1972]
Natural substrates and products in Dictyostelium discoideum: 6-phospho-D-gluconate + NADP+ <=> D-ribulose 5-phosphate + CO2 + NADPH + H+ [Emundson 1972]
Cofactors in Dictyostelium discoideum: NADP+ (no reaction with NAD+) [Emundson 1972]
Activators (+) in Dictyostelium discoideum: glycylglycine [Emundson 1972]
KM in Dictyostelium discoideum: 0.018 mM for NADP+ [Emundson 1972]; 0.04 mM for 6-phosphogluconate [Emundson 1972]
pH optimum in Dictyostelium discoideum: 8.6-8.8 (both Tris and tricine buffers, more active in tricine buffers) [Emundson 1972]
Storage in Dictyostelium discoideum: 0°C, stable to freezing and thawing, incubated for 24 h retains at least 70% of its original activity [Emundson 1972]

Protein in Streptococcus pneumoniae: studied in [Daniely 2006]
Localisation in Streptococcus pneumoniae: cell surface [Daniely 2006]; cell wall [Daniely 2006]
Molecular weight in Streptococcus pneumoniae: 53400 Da (SDS-PAGE, HAT-tagged r6PGD fusion protein) [Daniely 2006]
Cloning in Streptococcus pneumoniae: expressed in Escherichia coli [Daniely 2006]
Purification in Streptococcus pneumoniae: Ni2+-NTA affinity chromatography [Daniely 2006]
Names used in Streptococcus pneumoniae: 6-phosphogluconate-dehydrogenase [Daniely 2006]; 6PGD [Daniely 2006]

Protein in Streptococcus suis: A4VX60 (serotype 2) [Tan 2008]; serotype 2 [Tan 2009]
Localisation in Streptococcus suis: cell surface [Tan 2008, Tan 2009]
Subunits in Streptococcus suis: x * 52400, calculated from sequence [Tan 2008]
Molecular weight in Streptococcus suis: 52400 Da (x * 52400, calculated from sequence) [Tan 2008]
Cloning in Streptococcus suis: expression in Escherichia coli [Tan 2008]
Names used in Streptococcus suis: 6PGD [Tan 2008, Tan 2009]; 6-phosphogluconate dehydrogenase [Tan 2009]

Protein in Methylobacillus flagellatus: studied in [Kletsova 1990]
Natural substrates and products in Methylobacillus flagellatus: 6-phospho-D-gluconate + NADP+ => D-ribulose 5-phosphate + CO2 + NADPH + H+ [Kletsova 1990]
Cofactors in Methylobacillus flagellatus: NAD+ [Kletsova 1990]; NADP+ [Kletsova 1990]
Inhibitors (-) in Methylobacillus flagellatus: ATP [Kletsova 1990]; NADPH [Kletsova 1990]
Storage in Methylobacillus flagellatus: 4°C, the isoenzyme with an isolectric point of 6.5 retains virtually all its activity after storing for 30 days, the isoenzyme with isoelectric point 6.3 loses about 90% activity after storage for 3 days [Kletsova 1990]

Protein in Bacillus subtilis: gndA (P80859) (gene yqjI, enzyme YpjI) [Zamboni 2004]
Natural substrates and products in Bacillus subtilis: 6-phosphono-D-gluconate + NADP+ -> D-ribulose 5-phosphate + CO2 + NADPH (part of oxidative pentosephosphate pathway, predominant enzyme in glucose and cluconate catabolism, pathway regulation, overview) [Zamboni 2004]
Substrates and products in Bacillus subtilis: 6-phosphono-D-gluconate + NADP+ -> D-ribulose 5-phosphate + CO2 + NADPH [Zamboni 2004]
Cofactors in Bacillus subtilis: NADP+ (dependent on) [Zamboni 2004]
Variants in Bacillus subtilis: construction of a knockout mutant [Zamboni 2004]
Names used in Bacillus subtilis: 6-P-gluconate dehydrogenase [Zamboni 2004]; YpjI [Zamboni 2004]

Protein in Bactrocera oleae / Ceratitis capitata: studied in [Goulielmos 2006]
Substrates and products in Bactrocera oleae / Ceratitis capitata: 6-phospho-D-gluconate + NADP+ -> D-ribulose 5-phosphate + CO2 + NADPH + H+ [Goulielmos 2006]
Cofactors in Bactrocera oleae / Ceratitis capitata: NADP+ [Goulielmos 2006]
Subunits in Bactrocera oleae / Ceratitis capitata: dimer [Goulielmos 2006]
Cloning in Bactrocera oleae / Ceratitis capitata: expressed in Escherichia coli [Goulielmos 2006]
Names used in Bactrocera oleae / Ceratitis capitata: 6-phosphogluconate dehydrogenase [Goulielmos 2006]; 6PGD [Goulielmos 2006]

Protein in Lactococcus lactis: studied in [Tetaud 1998]; gnd (P96789) [Sundaramoorthy 2007]
Natural substrates and products in Lactococcus lactis: 6-phospho-D-gluconate + NADP+ <=> D-ribulose 5-phosphate + CO2 + NADPH + H+ [Tetaud 1998]
Inhibitors (-) in Lactococcus lactis: 4-phospho-D-erythronohydroxamic acid [Sundaramoorthy 2007]
Crystal structure in Lactococcus lactis: crystal structures of recombinant Lactococcus lactis 6-phosphogluconate dehydrogenase in complex with substrate, cofactor, product and inhibitors [Sundaramoorthy 2007]
Names used in Lactococcus lactis: LlPDH [Sundaramoorthy 2007]

Protein in Ustilago maydis: UMAG_02577 (A0A0D1CRJ9) [Kremp 2020]
Function in Ustilago maydis: physiological function (key enzyme of the oxidative pentose phosphate pathway) [Kremp 2020]
Localisation in Ustilago maydis: cytosol [Kremp 2020]; peroxisome (non-AUG translation initiation generates peroxisomal isoforms of 6-phosphogluconate dehydrogenase) [Kremp 2020]
Names used in Ustilago maydis: 6-phosphogluconate dehydrogenase [Kremp 2020]; Pgd [Kremp 2020]

Protein in Streptomyces lividans: studied in [Jin 2017]
Natural substrates and products in Streptomyces lividans: 6-phospho-D-gluconate + NADP+ -> D-ribulose 5-phosphate + CO2 + NADPH + H+ [Jin 2017]
Cloning in Streptomyces lividans: 6-phosphogluconate dehydrogenase (encoded by zwf3) is overexpressed with opc encoding a positive allosteric effector essential for Zwf activity in Streptomyces lividans TK24 [Jin 2017]
Names used in Streptomyces lividans: 6-phosphogluconate dehydrogenase [Jin 2017]; 6PGDH [Jin 2017]; zwf3 [Jin 2017]

Protein in Drosophila sp. (in: flies): studied in [Pearse 1974b]
Natural substrates and products in Drosophila sp. (in: flies): 6-phospho-D-gluconate + NADP+ <=> D-ribulose 5-phosphate + CO2 + NADPH + H+ [Pearse 1974b]
Subunits in Drosophila sp. (in: flies): dimer (2 * 50000, SDS-PAGE) [Pearse 1974b]
Molecular weight in Drosophila sp. (in: flies): 50000 Da (2 * 50000, SDS-PAGE) [Pearse 1974b]; 104000 Da [Pearse 1974b]

Protein in Glycine max: soybean [Ishida 1993]
Natural substrates and products in Glycine max: 6-phospho-D-gluconate + NADP+ <=> D-ribulose 5-phosphate + CO2 + NADPH + H+ [Ishida 1993]
KM in Glycine max: 0.098 mM for 6-phosphogluconate [Ishida 1993]; 0.109 mM for 6-phosphogluconate (plastid isoenzyme) [Ishida 1993]
Source tissue in Glycine max: nodule [Ishida 1993]

Protein in Geobacillus stearothermophilus NCA 1503: NCA 1503 [Pearse 1973, Veronese 1974, Fontana 1975, Veronese 1975, Veronese 1982, Veronese 1984]
Natural substrates and products in Geobacillus stearothermophilus NCA 1503: 6-phospho-D-gluconate + NADP+ <=> D-ribulose 5-phosphate + CO2 + NADPH + H+ [Pearse 1973, Veronese 1974, Fontana 1975, Veronese 1975, Veronese 1984]; 6-phospho-D-gluconate + NADP+ <=> D-ribulose 5-phosphate + CO2 + NADPH + H+ (enzyme specific for the oxidative pentose phosphate pathway) [Veronese 1982]
Substrates and products in Geobacillus stearothermophilus NCA 1503: 6-phospho-D-gluconate + NADP+ <=> D-ribulose 5-phosphate + CO2 + NADPH + H+ [Veronese 1982]

Protein in Daucus carota: carrot [Simcox 1978, Ishida 1993]
Natural substrates and products in Daucus carota: 6-phospho-D-gluconate + NADP+ <=> D-ribulose 5-phosphate + CO2 + NADPH + H+ [Simcox 1978, Ishida 1993]
KM in Daucus carota: 0.006 mM for 6-phosphogluconate [Ishida 1993]
Source tissue in Daucus carota: root [Simcox 1978, Ishida 1993]

Protein in Synechococcus sp. PCC 6307: mesophilic cyanobacterium, formerly called Coccochloris peniocystis [Lubberding 1984]; studied in [Sawa 1985]
Natural substrates and products in Synechococcus sp. PCC 6307: 6-phospho-D-gluconate + NADP+ <=> D-ribulose 5-phosphate + CO2 + NADPH + H+ (enzyme specific for the oxidative pentose phosphate pathway) [Lubberding 1984, Sawa 1985]
Substrates and products in Synechococcus sp. PCC 6307: 6-phospho-D-gluconate + NADP+ <=> D-ribulose 5-phosphate + CO2 + NADPH + H+ [Lubberding 1984, Sawa 1985]

Protein in Synechococcus sp. PCC 6716: thermophilic cyanobacterium, formerly called Synechococcus lividus [Lubberding 1984]; studied in [Sawa 1985]
Natural substrates and products in Synechococcus sp. PCC 6716: 6-phospho-D-gluconate + NADP+ <=> D-ribulose 5-phosphate + CO2 + NADPH + H+ (enzyme specific for the oxidative pentose phosphate pathway) [Lubberding 1984, Sawa 1985]
Substrates and products in Synechococcus sp. PCC 6716: 6-phospho-D-gluconate + NADP+ <=> D-ribulose 5-phosphate + CO2 + NADPH + H+ [Lubberding 1984, Sawa 1985]

Protein in Synechocystis sp. PCC 6714: heterotrophic strain, formerly called Aphanocapsa sp. [Lubberding 1984]
Natural substrates and products in Synechocystis sp. PCC 6714: 6-phospho-D-gluconate + NADP+ <=> D-ribulose 5-phosphate + CO2 + NADPH + H+ [Lubberding 1984]
Localisation in Synechocystis sp. PCC 6714: cytoplasm [Lubberding 1984]
pH optimum in Synechocystis sp. PCC 6714: 7.2 [Lubberding 1984]

Protein in Rattus norvegicus Wistar: Wistar strain [Hansen 1987, Corpas 1995]
Natural substrates and products in Rattus norvegicus Wistar: 6-phospho-D-gluconate + NADP+ <=> D-ribulose 5-phosphate + CO2 + NADPH + H+ [Hansen 1987]; 6-phospho-D-gluconate + NADP+ <=> D-ribulose 5-phosphate + CO2 + NADPH + H+ (enzyme specific for the oxidative pentose phosphate pathway) [Corpas 1995]
Substrates and products in Rattus norvegicus Wistar: 6-phospho-D-gluconate + NADP+ <=> D-ribulose 5-phosphate + CO2 + NADPH + H+ [Corpas 1995]

Protein in Pseudomonas sp.: P. fluorescens [Tsai 1998]; C [Moritz 2000]
Natural substrates and products in Pseudomonas sp.: 6-phospho-D-gluconate + NADP+ <=> D-ribulose 5-phosphate + CO2 + NADPH + H+ [Tsai 1998, Moritz 2000]
Inhibitors (-) in Pseudomonas sp.: D-fructose 1,6-diphosphate [Moritz 2000]

Protein in Escherichia coli MRE 600: MRE 600 [Veronese 1976]
Natural substrates and products in Escherichia coli MRE 600: 6-phospho-D-gluconate + NADP+ <=> D-ribulose 5-phosphate + CO2 + NADPH + H+ (enzyme specific for the oxidative pentose phosphate pathway) [Veronese 1976]
Substrates and products in Escherichia coli MRE 600: 6-phospho-D-gluconate + NADP+ <=> D-ribulose 5-phosphate + CO2 + NADPH + H+ [Veronese 1976]

Protein in Vigna radiata var. radiata: black gram, mung bean [Simcox 1978, Gosling 1979]
Natural substrates and products in Vigna radiata var. radiata: 6-phospho-D-gluconate + NADP+ <=> D-ribulose 5-phosphate + CO2 + NADPH + H+ [Simcox 1978, Gosling 1979]
Source tissue in Vigna radiata var. radiata: seedling [Simcox 1978]

Protein in Nicotiana tabacum W-38: W-38 [Al-Quadan 1981a, Al-Quadan 1981b]
Natural substrates and products in Nicotiana tabacum W-38: 6-phospho-D-gluconate + NADP+ <=> D-ribulose 5-phosphate + CO2 + NADPH + H+ (enzyme specific for the oxidative pentose phosphate pathway) [Al-Quadan 1981a, Al-Quadan 1981b]
Substrates and products in Nicotiana tabacum W-38: 6-phospho-D-gluconate + NADP+ <=> D-ribulose 5-phosphate + CO2 + NADPH + H+ [Al-Quadan 1981a, Al-Quadan 1981b]

Protein in Catharanthus roseus B/S: studied in [Ishida 1993]
Natural substrates and products in Catharanthus roseus B/S: 6-phospho-D-gluconate + NADP+ <=> D-ribulose 5-phosphate + CO2 + NADPH + H+ (enzyme specific for the oxidative pentose phosphate pathway) [Ishida 1993]
Substrates and products in Catharanthus roseus B/S: 6-phospho-D-gluconate + NADP+ <=> D-ribulose 5-phosphate + CO2 + NADPH + H+ [Ishida 1993]

Protein in Vigna radiata: black gram, mung bean [Ishida 1993]
Natural substrates and products in Vigna radiata: 6-phospho-D-gluconate + NADP+ <=> D-ribulose 5-phosphate + CO2 + NADPH + H+ [Ishida 1993]
KM in Vigna radiata: 0.007 mM for 6-phosphogluconate [Ishida 1993]

Protein in Gluconobacter oxydans: studied in [Tsai 1998, Moritz 2000]
Natural substrates and products in Gluconobacter oxydans: 6-phospho-D-gluconate + NADP+ <=> D-ribulose 5-phosphate + CO2 + NADPH + H+ [Tsai 1998, Moritz 2000]
Inhibitors (-) in Gluconobacter oxydans: D-fructose 1,6-diphosphate [Moritz 2000]

Protein in Salmonella enterica subsp. enterica serovar Typhimurium: LT2 [Tsai 1998]
Natural substrates and products in Salmonella enterica subsp. enterica serovar Typhimurium: 6-phospho-D-gluconate + NADP+ <=> D-ribulose 5-phosphate + CO2 + NADPH + H+ [Tsai 1998]
Cloning in Salmonella enterica subsp. enterica serovar Typhimurium: cloning of the LT2 gnd gene [Tsai 1998]

Protein in Lavandula multifida / Lavandula stoechas: studied in [Chograni 2008]
Names used in Lavandula multifida / Lavandula stoechas: 6-Pgd [Chograni 2008]; 6-phosphogluconate dehydrogenase [Chograni 2008]

Protein in Thermotoga maritima DSM 3109: TM_0438 (Q9WYR9) [Wang 2009b]
Substrates and products in Thermotoga maritima DSM 3109: 6-phospho-D-gluconate + NAD+ -> D-ribulose 5-phosphate + CO2 + NADH + H+ (the enzyme prefers NADP+ to NAD+ as an electron acceptor. Km-value for NAD+ is 38fold higher than the Km-value for NADP+) [Wang 2009b]; 6-phospho-D-gluconate + NADP+ -> D-ribulose 5-phosphate + CO2 + NADPH + H+ (the enzyme preferrs NADP+ to NAD+ as an electron acceptor) [Wang 2009b]

Protein in Schizosaccharomyces pombe ATCC 24843: SPBC660.16 (P78812) (the strain is lacking the zinc-responsive transcriptional repressor Loz1 with the goal of identifying metabolic pathways that are altered by cellular zinc status) [Corkins 2017]
Natural substrates and products in Schizosaccharomyces pombe ATCC 24843: 6-phospho-D-gluconate + NADP+ -> D-ribulose 5-phosphate + CO2 + NADPH + H+ (6-phosphogluconate dehydrogenase (Gcd1) and gluconate kinase (Idn1) act together to shunt glucose into the pentose phosphate pathway, creating an alternative route for directing glucose into the pentose phosphate pathway that bypasses hexokinase and the rate-limiting enzyme glucose-6-phosphate dehydrogenase) [Corkins 2017]
Substrates and products in Schizosaccharomyces pombe ATCC 24843: 6-phospho-D-gluconate + NADP+ -> D-ribulose 5-phosphate + CO2 + NADPH + H+ [Corkins 2017]

Protein in Rattus norvegicus Sprague-Dawley: Sprague-Dawley [Procsal 1972]
Natural substrates and products in Rattus norvegicus Sprague-Dawley: 6-phospho-D-gluconate + NADP+ <=> D-ribulose 5-phosphate + CO2 + NADPH + H+ [Procsal 1972]

Protein in Streptomyces griseus: studied in [Graefe 1980]
Natural substrates and products in Streptomyces griseus: 6-phospho-D-gluconate + NADP+ <=> D-ribulose 5-phosphate + CO2 + NADPH + H+ [Graefe 1980]

Protein in Carassius carassius: crucian carp [del mar Medina-Puerta 1988]
Natural substrates and products in Carassius carassius: 6-phospho-D-gluconate + NADP+ <=> D-ribulose 5-phosphate + CO2 + NADPH + H+ [del mar Medina-Puerta 1988]

Protein in Arthrobacter globiformis VKM B-175: VKM B-175 [Sokolov 1990]
Natural substrates and products in Arthrobacter globiformis VKM B-175: 6-phospho-D-gluconate + NADP+ <=> D-ribulose 5-phosphate + CO2 + NADPH + H+ [Sokolov 1990]

Protein in Haemophilus influenzae: studied in [Berdis 1993a]
Natural substrates and products in Haemophilus influenzae: 6-phospho-D-gluconate + NADP+ <=> D-ribulose 5-phosphate + CO2 + NADPH + H+ [Berdis 1993a]

Protein in Leuconostoc mesenteroides: studied in [Berdis 1993a, Tsai 1998]
Natural substrates and products in Leuconostoc mesenteroides: 6-phospho-D-gluconate + NADP+ <=> D-ribulose 5-phosphate + CO2 + NADPH + H+ [Berdis 1993a, Tsai 1998]

Protein in Gallus sp.: chicken [Corpas 1995]
Natural substrates and products in Gallus sp.: 6-phospho-D-gluconate + NADP+ <=> D-ribulose 5-phosphate + CO2 + NADPH + H+ [Corpas 1995]

Protein in Escherichia coli JM109 M15: JM109, M15 [Chooback 1998]
Natural substrates and products in Escherichia coli JM109 M15: 6-phospho-D-gluconate + NADP+ <=> D-ribulose 5-phosphate + CO2 + NADPH + H+ [Chooback 1998]

Protein in Corynebacterium glutamicum ssp. flavum: studied in [Moritz 2000]
Natural substrates and products in Corynebacterium glutamicum ssp. flavum: 6-phospho-D-gluconate + NADP+ <=> D-ribulose 5-phosphate + CO2 + NADPH + H+ [Moritz 2000]

Protein in Pseudomonas sp. C: C [Moritz 2000]
Natural substrates and products in Pseudomonas sp. C: 6-phospho-D-gluconate + NADP+ <=> D-ribulose 5-phosphate + CO2 + NADPH + H+ [Moritz 2000]

Protein in Cyanophora paradoxa: gnd (B2NIW2) (fragment. Its is proposed that plastid-lacking excavata acquire cyanobacterial gnd genes via eukaryote-to-eukaryote lateral gene transfer or primary endosymbiotic gene transfer early in eukaryotic evolution, and then lose either their pre-existing or cyanobacterial gene) [Maruyama 2008]
Names used in Cyanophora paradoxa: 6-phosphogluconate dehydrogenase [Maruyama 2008]

Protein in Cyanoptyche gloeocystis: gnd (B2NIW4) (fragment. Its is proposed that plastid-lacking excavata acquire cyanobacterial gnd genes via eukaryote-to-eukaryote lateral gene transfer or primary endosymbiotic gene transfer early in eukaryotic evolution, and then lose either their pre-existing or cyanobacterial gene) [Maruyama 2008]
Names used in Cyanoptyche gloeocystis: 6-phosphogluconate dehydrogenase [Maruyama 2008]

Protein in Diplonema papillatum: gnd (B2NIW1) (fragment. Its is proposed that plastid-lacking excavata acquire cyanobacterial gnd genes via eukaryote-to-eukaryote lateral gene transfer or primary endosymbiotic gene transfer early in eukaryotic evolution, and then lose either their pre-existing or cyanobacterial gene) [Maruyama 2008]
Names used in Diplonema papillatum: 6-phosphogluconate dehydrogenase [Maruyama 2008]

References:
[Emundson 1972] Emundson, T.D.; Ashworth, J.M. 6-phosphogluconate dehydrogenase and the assay of uridine diphosphate glucose pyrophosphorylase in the cellular slime mould Dictyostelium discoideum (1972), Biochem. J., 126, 593-600.
[Procsal 1972] Procsal, D.; Holten, D. Purification and properties of rat liver 6-phosphogluconate dehydrogenase. Activity at normal in vivo concentration (1972), Biochemistry, 11, 1310-1314.
[Pearse 1973] Pearse, B.M.F.; Harris, J.I. 6-Phosphogluconate dehydrogenase from Bacillus stearothermophilus (1973), FEBS Lett., 38, 49-52.
[Veronese 1974] Veronese, F.M.; Boccu, E.; Fontana, A.; Benassi, C.A.; Scoffone, E. Isolation and some properties of 6-phosphogluconate dehydrogenase from Bacillus stearothermophilus (1974), Biochim. Biophys. Acta, 334, 31-44.
[Pearse 1974b] Pearse, B.M.F.; Rosemeyer, M.A. The molecular weight and subunit structure of human erythrocyte 6-phosphogluconate dehydrogenase (1974), Eur. J. Biochem., 42, 225-235.
[Fontana 1975] Fontana, A.; Grandi, C.; Boccu, E.; Veronese, F.M. Comparative thermostability of thermophilic and mesophilic 6-phosphogluconate dehydrogenase (1975), Hoppe-Seyler's Z. Physiol. Chem., 356, 1191-1193.
[Veronese 1975] Veronese, F.M.; Boccu, E.; Fontana, A. Denaturation of thermophilic and mesophilic 6-phosphogluconate dehydrogenase by 8 M urea (1975), Int. J. Pept. Protein Res., 7, 341-343.
[Veronese 1976] Veronese, F.M.; Boccu, E.; Fontana, A. Isolation and properties of 6-phosphogluconate dehydrogenase from Escherichia coli. Some Comparisons with the thermophilic enzyme from Bacillus stearothermophilus (1976), Biochemistry, 15, 4026-4033.
[Simcox 1978] Simcox, P.D.; Dennis, D.T. 6-Phosphogluconate dehydrogenase isoenzymes from the developing endosperm of Ricinus communis L. (1978), Plant Physiol., 62, 287-290.
[Gosling 1979] Gosling, P.G.; Ross, J.D. Characterization of glucose-6-phosphate dehydrogenase and 6-phosphogluconic acid dehydrogenase from hazel cotyledons (1979), Phytochemistry, 18, 1441-1445.
[Graefe 1980] Graefe, U.; Bormann, E.J.; Truckenbrodt, G. Control by phospho-adenosinediphospho-ribose of NADP-dependent isocitrate dehydrogenase and 6-phosphogluconate dehydrogenase in Streptomyces griseus (1980), Z. Allg. Mikrobiol., 20, 607-611.
[Al-Quadan 1981a] Al-Quadan, F.; Wender, S.H.; Smith, E.C. The effect of some phenolic compounds on the activity of 6-phosphogluconate dehydrogenase from tobacco tissue cultures (1981), Phytochemistry, 20, 961-964.
[Al-Quadan 1981b] Al-Quadan, F.; Wender, S.H.; Smith, E.C. Comparison of tryptic peptide maps of two isoenzymes of 6-phosphogluconate dehydrogenase from tobacco tissue cultures (1981), Phytochemistry, 20, 1201-1203.
[Veronese 1982] Veronese, F.M.; Boccu, E.; Fontana, A. 6-Phosphogluconate dehydrogenase from Bacillus stearothermophilus (1982), Methods Enzymol., 89, 282-291.
[Lubberding 1984] Lubberding, H.J.; Bot, P.V.M. The influence of temperature on glucose-6-phosphate dehydrogenase and 6-phosphogluconate dehydrogenase and the regulation of these enzymes in a mesophilic and a thermophilic cyanobacterium (1984), Arch. Microbiol., 137, 115-120.
[Veronese 1984] Veronese, F.M.; Boccu, E.; Schiavon, O.; Grandi, C.; Fontana, A. General stability of thermophilic enzymes: Studies on 6-phosphogluconate dehydrogenase from Bacillus stearothermophilus and yeast (1984), J. Appl. Biochem., 6, 39-47.
[Sawa 1985] Sawa, Y.; Suzuki, K.; Ochiai, H. Purification and characterization of 6-phosphogluconate dehydrogenase from Phormidium sp. (1985), Agric. Biol. Chem., 49, 2543-2549.
[Hansen 1987] Hansen, R.J.; Jungermann, K. Sex differences in the control of glucose-6-phosphate dehydrogenase and 6-phosphogluconate dehydrogenase (1987), Biol. Chem. Hoppe-Seyler, 368, 955-962.
[del mar Medina-Puerta 1988] del mar Medina-Puerta, M.; Gallego-Iniesta, M.; Garido-Pertierra, A. Kinetic analysis of 6-phosphogluconate dehydrogenase from bass liver: Effects of temperature and pH on its catalytic function (1988), Arch. Biochem. Biophys., 262, 130-141.
[Kletsova 1990] Kletsova, L.V.; Kiryukhin, M.Y.; Chistoserdov, A.Y.; Tsygankov, Y.D. Glucose-6-phosphate dehydrogenase and 6-phosphogluconate dehydrogenase from Methylobacillus flagellatum (1990), Methods Enzymol., 188, 335-339.
[Sokolov 1990] Sokolov, A.P.; Trotsenko, Y.A. Glucose-6-phosphate dehydrogenase and 6-phosphogluconate dehydrogenase from Arthrobacter globiformis (1990), Methods Enzymol., 188, 339-345.
[Ishida 1993] Ishida, S.; Ashihara, H. Isoenzymes of phosphogluconate dehydrogenase (decarboxylating) from suspension-cultured Cataranthus roseus cells (1993), Phytochemistry, 33, 1307-1311.
[Berdis 1993a] Berdis, A.J.; Cook, P.F. Overall kinetic mechanism of 6-phosphogluconate dehydrogenase from Candida utilis (1993), Biochemistry, 32, 2036-2040.
[Corpas 1995] Corpas, F.J.; Garcia-Salguero, L.; Barroso, J.B.; Aranda, F.; Lupianez, J.A. Kinetic properties of hexose-monophosphate dehydrogenases. II. Isolation and partial purification of 6-phosphogluconate dehydrogenase from rat liver and kidney cortex (1995), Mol. Cell. Biochem., 144, 97-104.
[Tetaud 1998] Tetaud, E.; Hall, D.R.; Gourley, D.G.; Leonard, G.A.; Arkison, S.; Barrett, M.P.; Hunter, W.N. Crystallization and preliminary x-ray diffraction studies of 6-phosphogluconate dehydrogenase from Lactococcus lactis (1998), Acta Crystallogr. Sect. D, 54, 1422-1424.
[Tsai 1998] Tsai, C.S.; Chen, Q. Purification and kinetic characterization of 6-phosphogluconate dehydrogenase from Schizosaccharomyces pombe (1998), Biochem. Cell Biol., 76, 637-644.
[Chooback 1998] Chooback, L.; Price, N.E.; Karsten, W.E.; Nelson, J.; Sundstrom, P.; Cook, P.F. Cloning, expression, purification, and characterization of the 6-phosphogluconate dehydrogenase from sheep liver (1998), Protein Expr. Purif., 13, 251-258.
[Moritz 2000] Moritz, B.; Striegel, K.; de Graaf, A.A.; Sahm, H. Kinetic properties of the glucose-6-phosphate and 6-phosphogluconate dehydrogenases from Corynebacterium glutamicum and their application for predicting pentose phosphate pathway flux in vivo (2000), Eur. J. Biochem., 267, 3442-3452.
[Zamboni 2004] Zamboni, N.; Fischer, E.; Laudert, D.; Aymerich, S.; Hohmann, H.P.; Sauer, U. The Bacillus subtilis yqjI gene encodes the NADP+-dependent 6-P-gluconate dehydrogenase in the pentose phosphate pathway (2004), J. Bacteriol., 186, 4528-4534.
[Goulielmos 2006] Goulielmos, G.N.; Cosmidis, N.; Eliopoulos, E.; Loukas, M.; Zouros, E. Cloning and structural characterization of the 6-phosphogluconate dehydrogenase locus of the medfly Ceratitis capitata and the olive fruit fly Bactrocera oleae (2006), Biochem. Biophys. Res. Commun., 341, 721-727.
[Daniely 2006] Daniely, D.; Portnoi, M.; Shagan, M.; Porgador, A.; Givon-Lavi, N.; Ling, E.; Dagan, R.; Mizrachi Nebenzahl, Y. Pneumococcal 6-phosphogluconate-dehydrogenase, a putative adhesin, induces protective immune response in mice (2006), Clin. Exp. Immunol., 144, 254-263.
[Chograni 2008] Chograni, H.; Messaoud, C.; Boussaid, M. Genetic diversity and population structure in Tunisian Lavandula stoechas L. and Lavandula multifida L. (Lamiaceae) (2008), Biochem. Syst. Ecol., 36, 349-359.
[Maruyama 2008] Maruyama, S.; Misawa, K.; Iseki, M.; Watanabe, M.; Nozaki, H. Origins of a cyanobacterial 6-phosphogluconate dehydrogenase in plastid-lacking eukaryotes (2008), BMC Evol. Biol., 8, 151.
[Sundaramoorthy 2007] Sundaramoorthy, R.; Iulek, J.; Barrett, M.P.; Bidet, O.; Ruda, G.F.; Gilbert, I.H.; Hunter, W.N. Crystal structures of a bacterial 6-phosphogluconate dehydrogenase reveal aspects of specificity, mechanism and mode of inhibition by analogues of high-energy reaction intermediates (2007), FEBS J., 274, 275-286.
[Tan 2008] Tan, C.; Fu, S.; Liu, M.; Jin, M.; Liu, J.; Bei, W.; Chen, H. Cloning, expression and characterization of a cell wall surface protein, 6-phosphogluconate-dehydrogenase, of Streptococcus suis serotype 2 (2008), Vet. Microbiol., 130, 363-370.
[Tan 2009] Tan, C.; Liu, M.; Liu, J.; Yuan, F.; Fu, S.; Liu, Y.; Jin, M.; Bei, W.; Chen, H. Vaccination with Streptococcus suis serotype 2 recombinant 6PGD protein provides protection against S. suis infection in swine (2009), FEMS Microbiol. Lett., 296, 78-83.
[Leyva 2008] Leyva, L.A.; Bashan, Y. Activity of two catabolic enzymes of the phosphogluconate pathway in mesquite roots inoculated with Azospirillum brasilense Cd (2008), Plant Physiol. Biochem., 46, 898-904.
[Strijbis 2012] Strijbis, K.; van den Burg, J.; Visser, W.F.; van den Berg, M.; Distel, B. Alternative splicing directs dual localization of Candida albicans 6-phosphogluconate dehydrogenase to cytosol and peroxisomes (2012), FEMS Yeast Res., 12, 61-68.
[Wang 2009b] Wang, Y.; Percival, Y. Overexpression and simple purification of the Thermotoga maritima 6-phosphogluconate dehydrogenase in Escherichia coli and its application for NADPH regeneration (2009), Microb. Cell Fact., 8, 30 .
[Kremp 2020] Kremp, M.; Bittner, E.; Martorana, D.; Klingenberger, A.; Stehlik, T.; Boelker, M.; Freitag, J. Non-AUG translation initiation generates peroxisomal isoforms of 6-phosphogluconate dehydrogenase in fungi (2020), Front. Cell Dev. Biol., 8, 251 .
[Corkins 2017] Corkins, M.E.; Wilson, S.; Cocuron, J.C.; Alonso, A.P.; Bird, A.J. The gluconate shunt is an alternative route for directing glucose into the pentose phosphate pathway in fission yeast (2017), J. Biol. Chem., 292, 13823-13832 .
[Jin 2017] Jin, X.M.; Chang, Y.K.; Lee, J.H.; Hong, S.K. Effects of increased NADPH concentration by metabolic engineering of the pentose phosphate pathway on antibiotic production and sporulation in Streptomyces lividans TK24 (2017), J. Microbiol. Biotechnol., 27, 1867-1876 .
[Chen 2020] Chen, L.; Kuai, P.; Ye, M.; Zhou, S.; Lu, J.; Lou, Y. Overexpression of a cytosolic 6-phosphogluconate dehydrogenase gene enhances the resistance of rice to Nilaparvata lugens (2020), Plants (Basel), 9, 1529 .